EC 2.7.7.88: GDP polyribonucleotidyltransferase

Other names: PRNTase
Class: Transferases (EC 2.-.-.-) > Transferring phosphorus-containing groups (EC 2.7.-.-) > Nucleotidyltransferases (EC 2.7.7.-)
Reaction catalysed:
- a 5'-end triphospho-adenylyl-adenylyl-cytidylyl-adenosine in mRNA + GDP + H(+) = a 5'-end (5'-triphosphoguanosine)-adenylyl-adenylyl-cytidylyl-adenosine in mRNA + diphosphate
Rhea reactions: a 5'-end triphospho-adenylyl-adenylyl-cytidylyl-adenosine in mRNA + GDP + H(+) = a 5'-end (5'-triphosphoguanosine)-adenylyl-adenylyl-cytidylyl-adenosine in mRNA + diphosphate (RHEA:65436)
Comments:
- The enzyme from non-segmented negative strain (NNS) viruses (e.g. rhabdoviruses and lyssaviruses) is specific for mRNAs with sequences starting with AACA. cf. EC 2.7.7.50.
Cofactors recorded on its proteins: Mg(2+) (8)

Swiss-Prot proteins (80 in 80 organisms):
- Australian bat lyssavirus (isolate Bat/AUS/1996) (ABLV): L (Q9QSP0)
- Australian bat lyssavirus (isolate Human/AUS/1998) (ABLV): L (Q8JTG9)
- Avian metapneumovirus (isolate Canada goose/Minnesota/15a/2001) (AMPV): L (Q2Y2L8)
- Bovine ephemeral fever virus (strain BB7721) (BEFV): L (Q9E784)
- Bovine respiratory syncytial virus (strain A51908) (BRS): L (O91940)
- Canine distemper virus (strain Onderstepoort) (CDV) (Canine morbillivirus): L (P24658)
- Chandipura virus (strain I653514) (CHPV): L (P13179)
- Drosophila melanogaster sigma virus (isolate Drosophila/USA/AP30/2005) (DMelSV): L (C6S3N3)
- European bat lyssavirus 1 (strain Bat/Germany/RV9/1968) (EBLV1): L (A4UHQ2)
- European bat lyssavirus 2 (strain Human/Scotland/RV1333/2002) (EBLV2): L (A4UHQ7)
- Hendra virus (isolate Horse/Autralia/Hendra/1994): L (O89344)
- Hirame rhabdovirus (strain Korea/CA 9703/1997) (HIRRV): L (Q77SJ8)
- Human metapneumovirus (strain CAN97-83) (HMPV): L (Q6WB93)
- Human parainfluenza 2 virus (strain Toshiba) (HPIV-2): L (P26676)
- Human parainfluenza 3 virus (strain Wash/47885/57) (HPIV-3) (Human parainfluenza 3 virus (strain NIH 47885)): L (P12577)
- Human respiratory syncytial virus: L (Q9IWW8)
- Human respiratory syncytial virus A (strain A2): L (P28887)
- Human respiratory syncytial virus B (strain B1): L (O36635)
- Infectious hematopoietic necrosis virus (strain Oregon69) (IHNV): L (Q82707)
- Infectious hematopoietic necrosis virus (strain WRAC) (IHNV): L (Q82685)
- Isfahan virus (ISFV): L (Q5K2K3)
- Lake Victoria marburgvirus (strain Angola/2005) (MARV): L (Q1PD54)
- Lake Victoria marburgvirus (strain Musoke-80) (MARV) (Marburg virus (strain Kenya/Musoke/1980)): L (P31352)
- Lake Victoria marburgvirus (strain Ozolin-75) (MARV) (Marburg virus (strain South Africa/Ozolin/1975)): L (Q6UY63)
- Lake Victoria marburgvirus (strain Popp-67) (MARV) (Marburg virus (strain West Germany/Popp/1967)): L (P35262)
- Lake Victoria marburgvirus (strain Ravn-87) (MARV) (Marburg virus (strain Kenya/Ravn/1987)): L (Q1PDC4)
- Lettuce big-vein associated virus (isolate Japan/Kagawa) (LBVaV): L (Q8B0U2)
- Lettuce necrotic yellows virus (isolate 318) (LNYV): L (Q4W382)
- Maize mosaic virus (isolate Maize/United States/Reed/2005) (MMV): L (Q6E0W6)
- Measles virus (strain Edmonston) (MeV) (Subacute sclerose panencephalitis virus): L (P12576)
- Measles virus (strain Edmonston-AIK-C vaccine) (MeV) (Subacute sclerose panencephalitis virus): L (P35975)
- Measles virus (strain Ichinose-B95a) (MeV) (Subacute sclerose panencephalitis virus): L (Q9WMB3)
- Mokola virus (MOKV): L (P0C568)
- Mumps virus genotype A (strain Jeryl-Lynn) (MuV): L (C0JJA4)
- Mumps virus genotype B (strain Miyahara vaccine) (MuV): L (P30929)
- Mumps virus genotype N (strain L-Zagreb vaccine) (MuV): L (Q5SC50)
- Murine pneumonia virus (strain 15) (MPV): L (Q50EW2)
- Newcastle disease virus (strain Beaudette C/45) (NDV): L (P11205)
- Newcastle disease virus (strain Chicken/United States/B1/48) (NDV): L (Q9DLD3)
- Nipah virus: L (Q997F0)
- Parainfluenza virus 5 (strain 21004-WR) (PIV5) (Simian virus 5): L (Q03396)
- Parainfluenza virus 5 (strain W3) (PIV5) (Simian virus 5): L (Q88434)
- Phocine distemper virus (PDV): L (P35946)
- Rabies virus (strain China/DRV) (RABV): L (Q0GBX5)
- Rabies virus (strain China/MRV) (RABV): L (Q0GBY0)
- Rabies virus (strain ERA) (RABV): L (A3F5L9)
- Rabies virus (strain HEP-Flury) (RABV): L (Q8B6J5)
- Rabies virus (strain India) (RABV): L (A3RM23)
- Rabies virus (strain Nishigahara RCEH) (RABV): L (Q9IPJ5)
- Rabies virus (strain PM1503/AVO1) (RABV): L (Q4F8Z9)
- Rabies virus (strain Pasteur vaccins / PV) (RABV): L (P11213)
- Rabies virus (strain SAD B19) (RABV): L (P16289)
- Rabies virus (strain silver-haired bat-associated) (RABV) (SHBRV): L (Q66T60)
- Reston ebolavirus (strain Philippines-96) (REBOV) (Reston Ebola virus): L (Q91DD4)
- Reston ebolavirus (strain Reston-89) (REBOV) (Reston Ebola virus): L (Q8JPX5)
- Rice yellow stunt virus (RYSV) (Rice transitory yellowing virus): L (O10378)
- Rinderpest virus (strain RBOK) (RDV): L (P41357)
- Sendai virus (strain Enders) (SeV): L (P06829)
- Sendai virus (strain Fushimi) (SeV): L (Q06996)
- Sendai virus (strain Hamamatsu) (SeV): L (Q9DUD8)
- Sendai virus (strain Ohita) (SeV): L (O55528)
- Sendai virus (strain Z) (SeV) (Sendai virus (strain HVJ)): L (P06447)
- Simian virus 41 (SV41): L (P35341)
- Snakehead rhabdovirus (SHRV): L (Q9QJT4)
- Sonchus yellow net virus (SYNV): L (P31332)
- Spring viremia of carp virus (Rhabdovirus carpia): L (Q91DR9)
- Sudan ebolavirus (strain Human/Uganda/Gulu/2000) (SEBOV) (Sudan Ebola virus): L (Q5XX01)
- Sudan ebolavirus (strain Maleo-79) (SEBOV) (Sudan Ebola virus): L (Q66802)
- Taro vein chlorosis virus (TAVCV): L (Q5GA85)
- Tibrogargan virus (strain CS132) (TIBV): L (D8V078)
- Tupaia virus (isolate Tupaia/Thailand/-/1986) (TUPV): L (Q4VKV2)
- Vesicular stomatitis Indiana virus (strain 85CLB South America) (VSIV): L (Q8B0H5)
- Vesicular stomatitis Indiana virus (strain 94GUB Central America) (VSIV): L (Q8B0H0)
- Vesicular stomatitis Indiana virus (strain 98COE North America) (VSIV): L (Q8B0I0)
- Vesicular stomatitis Indiana virus (strain Mudd-Summers) (VSIV): L (Q98776)
- Vesicular stomatitis Indiana virus (strain San Juan) (VSIV): L (P03523)
- Vesicular stomatitis New Jersey virus (strain Hazelhurst subtype Hazelhurst) (VSNJV): L (P13615)
- Vesicular stomatitis New Jersey virus (strain Ogden subtype Concan) (VSNJV): L (P16379)
- Zaire ebolavirus (strain Kikwit-95) (ZEBOV) (Zaire Ebola virus): L (Q6V1Q2)
- Zaire ebolavirus (strain Mayinga-76) (ZEBOV) (Zaire Ebola virus): L (Q05318)
